Reaction: H2O + Leucrose <-> alpha-D-Glucose + D-Fructose (SABIO-RK)

Erwinia rhapontici: alpha-glucosidase (EC 3.2.1.20), palH (Q9AI65). Source: Evolution and biochemistry of family 4 glycosidases: implications for assigning enzyme function in sequence annotations (PMID 19625389).
  - Leucrose + H2O => D-Fructose + alpha-D-Glucose; cofactor Mn2+, NAD+, 1,4-Dithiothreitol; rate law Michaelis-Menten; recombinant; pH 7.5, 25 °C; concentration(Mn2+) 0.001 M, concentration(Leucrose) 0 to 0.02 M, concentration(NAD+) 0.001 M, concentration(unknown compound) 0.046 mg/ml, Km(Leucrose) 0.00531 ± 0.00081 M, kcat 0.3667 s^-1, Vmax 7.333e-06 ± 5e-07 mol s^-1 g^-1, concentration(1,4-Dithiothreitol) 0.005 M